Dias2019 - GSM model of S. pneumoniae R6 (BioModels BIOMD0000001090): Drains pathway
Organism: Streptococcus pneumoniae R6
67 reactions.

Boundary reactions, extracellular, enters the system: L-Histidine; L-Methionine; L-Alanine; L-Tryptophan; L-Serine; L-Isoleucine; L-Arginine; L-Leucine; L-Asparagine; L-Valine; L-Cysteine; Glycine; L-Aspartate; L-Glutamate; L-Tyrosine; L-Phenylalanine; L-Lysine; L-Proline; L-Glutamine.
Boundary reactions, extracellular, leaves the system: Putrescine; Glycolaldehyde; Hydrogen peroxide; Formate; Succinate; Mannitol; Xanthosine; Glycerol; Sucrose; Stachyose; Lactose; Raffinose; Ethanol; D-Galactose; CO2; Oxygen; D-Mannose; Fe2+; (S)-Lactate; Acetate; HCO3-; N-Acetyl-D-glucosamine; Nicotinamide; Biomass; Fumarate.
Boundary reactions, extracellular, both ways: Thiamine; Choline; Riboflavin; Pyridoxal; L-Threonine; Hypoxanthine; alpha-D-Glucose; Uracil; Sodium cation; H+; Orthophosphate; H2O; NH3; Biotin; Sulfate; Pyruvate; Nicotinate; Pantothenate; Guanine; Adenine; Folate.
Boundary reactions, cytoplasmic, leaves the system: 5-Methylthio-D-ribose.
Boundary reactions, extracellular, closed by default: Spermine.